C5a-C5a:S2a+*-*+S2a:C8y+O5a-C8y+O5a
KEGG reaction class RC03358 (atom-type changes at the reaction centre, the different atoms and the matched atoms)

Substrate-product pairs
* Pyrrole-2-carbonyl-[pcp] / Pyrrole-2-carbonyl-[pcp]

Reactions
* Pyrrole-2-carbonyl-[pcp] + Peptidyl-carrier protein <=> Pyrrole-2-carbonyl-[pcp] + Peptidyl-carrier protein (R06748)

Pathways
* Novobiocin biosynthesis (rn00401)
* Biosynthesis of secondary metabolites (rn01110)

Orthologs
* clorobiocin biosynthesis protein CloN2 (K12723)
* clorobiocin biosynthesis protein CloN1 (K17626)
